3-Hydroxyphenylacetate (cpd03320) in ModelSEED biochemistry

formula C8H7O3, charge -1, mass 151.0; SMILES O=C([O-])Cc1cccc(O)c1; InChIKey FVMDYYGIDFPZAX-UHFFFAOYSA-M

Synonyms: (3-hydroxyphenyl)acetate; 3-Hydroxyphenylacetic acid; 3-hydroxyphenylacetate anion; 3-hydroxyphenylacetate(1-); 3-hydroxyphenylacetic acid; m-hydroxyphenylacetate; m-hydroxyphenylacetic acid

KEGG C05593; MetaCyc 3-HYDROXYPHENYLACETATE; ChEBI 58149; BiGG 3hoxpac

Formed in:
- PACT => 3-Hydroxyphenylacetate (rxn04606)
- Phenylacetic acid => 3-Hydroxyphenylacetate (rxn39773)
- H2O + 3-hydroxyphenylacetyl-CoA => CoA + H+ + 3-Hydroxyphenylacetate (rxn56897)
Consumed in:
- NADH + O2 + H+ + 3-Hydroxyphenylacetate => H2O + NAD + Homogentisate (rxn01821, EC 1.14.13.63)
- NADPH + O2 + H+ + 3-Hydroxyphenylacetate => H2O + NADP + Homogentisate (rxn01823, EC 1.14.13.63)
- NADH + O2 + H+ + 3-Hydroxyphenylacetate => H2O + NAD + Homoprotocatechuate (rxn02363, EC 1.14.13.3, 1.14.14.9)
- O2 + H+ + 3-Hydroxyphenylacetate + NADH-P-OR-NOP <=> H2O + Homogentisate + NAD-P-OR-NOP (rxn17090, EC 1.14.13.63)